Text mining of the figure suggests these Homo sapiens genes: MT-CO2, MT-CO1, C2, LTA4H
Text mining of the figure suggests these Mus musculus genes: mt-Co2, mt-Co1, C2, Lta4h, oh

Caption: Arachidonic acid (AA) metabolome and abnormal class switching in CF. Arachidonic acid (AA) is metabolized by cyclooxygenase 1 and 2 (COX1/2) and prostaglandin synthase (PGS) into the inflammatory eicosanoids, prostaglandins (PGE2 and PGI2). AA is also a substrate for 5LO to produce leukotriene A4 (LTA4). The 15 lipoxygenase (15LO) activity drives then the SPM, lipoxin A4 (LXA4) synthesis (from LTA4) at the expense of the production of the inflammatory lipid, leukotriene B4 (LTB4) that involves leukotriene A4 hydrolase (LTA4H) activity. The sequential activities of 15LO and 5LO drive the biosynthesis of LXA4, with an intermediate product, 15S hydroperoxyeicosatetraenoic (15S-HpETE). Acetylsalicylic acid inhibited COX (ASA-COX) leads to the production of 15R hydroperoxyeicosatetraenoic acid (15-R-HpETE) which is converted by the 5LO to the SPM, 15-epi-LXA4. In CF, the abnormal class switching from inflammatory biosynthetic pathway to the pro-resolving pathway results into an increased LTB4 and decreased LXA4 biosynthesis in the airway which are responsible for the sustained inflammation.
Paper: The Role of Specialized Pro-Resolving Mediators in Cystic Fibrosis Airways Disease. Maelle Briottet, et al. Front Pharmacol. 2020;11:1290. PMC7493015, F3
Pathway figure: Arachidonic acid (AA) metabolome and abnormal class switching in CF
